ADTRP (Androgen-dependent TFPI-regulating protein, Q96IZ2), Homo sapiens
============================================================

Lipid metabolism enzyme curated in SwissLipids (SLP:000001683). Curated reactions: 12.

1. 1 Hexadecanoyl-9-hydroxyoctadecanoate ester + 1 H2O => 1 H+ + 1 hexadecanoate + 1 9-hydroxy-octadecanoate (RHEA:52053)
2. 1 12-hexadecanoyloxy-octadecanoate + 1 H2O => 1 H+ + 1 hexadecanoate + 1 12-hydroxyoctadecanoate (RHEA:52057)
3. 1 9-(9Z-hexadecenoyloxy)-octadecanoate + 1 H2O => 1 (9Z)-hexadecenoate + 1 9-hydroxy-octadecanoate + 1 H+ (RHEA:52069)
4. 1 12-(9Z-hexadecenoyloxy)-octadecanoate + 1 H2O => 1 12-hydroxyoctadecanoate + 1 H+ + 1 (9Z)-hexadecenoate (RHEA:52073)
5. 1 H2O + 1 13-(9Z-hexadecenoyloxy)-octadecanoate => 1 (9Z)-hexadecenoate + 1 13-hydroxy-octadecanoate + 1 H+ (RHEA:52077)
6. 1 H2O + 1 9-octadecanoyloxy-octadecanoate => 1 H+ + 1 octadecanoate + 1 9-hydroxy-octadecanoate (RHEA:52097)
7. 1 H2O + 1 12-octadecanoyloxy-octadecanoate => 1 H+ + 1 octadecanoate + 1 12-hydroxyoctadecanoate (RHEA:52081)
8. 1 H2O + 1 13-octadecanoyloxy-octadecanoate => 1 13-hydroxy-octadecanoate + 1 H+ + 1 octadecanoate (RHEA:52085)
9. 1 H2O + 1 9-(9Z-octadecenoyloxy)-octadecanoate => 1 H+ + 1 (9Z)-octadecenoate + 1 9-hydroxy-octadecanoate (RHEA:52049)
10. 1 12-(9Z-octadecenoyloxy)-octadecanoate + 1 H2O => 1 H+ + 1 (9Z)-octadecenoate + 1 12-hydroxyoctadecanoate (RHEA:52061)
11. 1 H2O + 1 13-(9Z-octadecenoyloxy)-octadecanoate => 1 (9Z)-octadecenoate + 1 H+ + 1 13-hydroxy-octadecanoate (RHEA:52065)
12. 1 H2O + 1 5-(9Z-octadecenoyloxy)-octadecanoate => 1 H+ + 1 5-hydroxy-octadecanoate + 1 (9Z)-octadecenoate (RHEA:52101)